4-Deoxy-beta-D-gluc-4-enuronosyl-(1,3)-N-acetyl-D-galactosamine 4-sulfate (cpd02956) in ModelSEED biochemistry

formula C14H19NO14S, charge -2, mass 457.0; SMILES CC(=O)N[C@H]1C(O)O[C@H](CO)[C@H](OS(=O)(=O)[O-])[C@@H]1O[C@@H]1OC(C(=O)[O-])=C[C@H](O)[C@H]1O; InChIKey BWBRFVRXCBBDEH-ZTVLJYEESA-L

Synonyms: 2-acetamido-2-deoxy-3-O-(4-deoxy-alpha-L-threo-hex-4-enopyranuronosyl)-4-O-sulfonato-D-galactopyranose; 4-deoxy-beta-D-gluc-4-enuronosyl-(1->3)-N-acetyl-D-galactosamine 4-sulfate; beta-D-4-deoxy-delta4-GlcAp-(1->3)-beta-D-GalNAc4S

KEGG C04864; MetaCyc CPD-12563; ChEBI 83963

Formed in:
- Dermatan-Sulfate <=> 4-Deoxy-beta-D-gluc-4-enuronosyl-(1,3)-N-acetyl-D-galactosamine 4-sulfate (rxn18948, EC 4.2.2.19, 4.2.2.20)
- Chondroitin-Sulfate-A <=> 4-Deoxy-beta-D-gluc-4-enuronosyl-(1,3)-N-acetyl-D-galactosamine 4-sulfate (rxn18950, EC 4.2.2.20)
- (nothing) => 4-Deoxy-beta-D-gluc-4-enuronosyl-(1,3)-N-acetyl-D-galactosamine 4-sulfate (rxn18951, EC 4.2.2.21)
- Chondroitin-Sulfate-A <=> 4-Deoxy-beta-D-gluc-4-enuronosyl-(1,3)-N-acetyl-D-galactosamine 4-sulfate + Chondroitin-Sulfate-A (rxn60850)
- Dermatan-Sulfate <=> 4-Deoxy-beta-D-gluc-4-enuronosyl-(1,3)-N-acetyl-D-galactosamine 4-sulfate + Dermatan-Sulfate (rxn60851)
Consumed in:
- H2O + 4-Deoxy-beta-D-gluc-4-enuronosyl-(1,3)-N-acetyl-D-galactosamine 4-sulfate => Sulfate + H+ + 4-Deoxy-beta-D-gluc-4-enuronosyl-(1,3)-N-acetyl-D-galactosamine (rxn02511, EC 3.1.6.9)